Complete genome analysis of Serratia marcescens RSC-14: A plant growth-promoting bacterium that alleviates cadmium stress in host plants
Complete genome analysis of Serratia marcescens RSC-14: A plant growth-promoting bacterium that alleviates cadmium stress in host plants. Abdur Rahim Khan, et al. PLoS One. 2017;12(2):e0171534. PMC5302809, Fig 5

(a) Structural gene cluster of the tryptophan biosynthesis pathway. (b) The biosynthetic pathways were constructed based on the KEGG database, NCBI genome annotation, and the RAST server. Black shaded arrows indicate known pathway steps for which related genes were not detected in the RSC-14 genome. Red arrows indicate putative enzymes that are encoded by the genome. The enzymes that were identified in the RSC-14 genome are shown with their NCBI locus tag.

Possible Homo sapiens genes, matched automatically to the figure's text: BDH1, H6PD, IGFALS
